Salmonella SopB to Early endosomal fusion
KEGG network element N01303, Homo sapiens
Type: Pathogen

Definition:
SopB -> RAB5 -> PIK3C3 -> PI3P

Steps:
Step 1: SopB (ipgD) activates RAB5 (RAB5A, RAB5B, RAB5C).
Step 2: RAB5 activates PIK3C3.
Step 3: PIK3C3 leads to PI3P (1-Phosphatidyl-1D-myo-inositol 3-phosphate).

Perturbants:
- K13085 (SopB)  ipgD; phosphatidylinositol-4,5-bisphosphate 4-phosphatase

Metabolites:
- 1-Phosphatidyl-1D-myo-inositol 3-phosphate (C04549)

Genes:
- RAB5A; RAB5A, member RAS oncogene family (GeneID 5868)
- RAB5B; RAB5B, member RAS oncogene family (GeneID 5869)
- RAB5C; RAB5C, member RAS oncogene family (GeneID 5878)
- PIK3C3; phosphatidylinositol 3-kinase catalytic subunit type 3 (GeneID 5289)

Network maps:
- Salmonella (nt06181)

Pathways:
- Salmonella infection (hsa05132)

Diseases:
- Salmonellosis (H00113)

References:
- Mallo GV et al. SopB promotes phosphatidylinositol 3-phosphate formation on Salmonella vacuoles by recruiting Rab5 and Vps34. J Cell Biol 182:741-52 (2008) doi:10.1083/jcb.200804131
